Speculated antioxidant related signaling pathways induced by APS in MEFs
Alfalfa polysaccharide prevents H2O2-induced oxidative damage in MEFs by activating MAPK/Nrf2 signaling pathways and suppressing NF-κB signaling pathways. Lixue Wang, et al. Sci Rep. 2019;9:1782. PMC6370797, Figure 5

Speculated antioxidant related signaling pathways induced by APS in MEFs. (1) Because of the similarities in structure between APS and lipopolysaccharide (LPS), we speculate that TLR4 is likely the primary receptor of APS and that the subsequent signals are transmitted via MyD88, IRAK1 and TRAF6. (2) The two intracellular signaling pathways induced by APS may be (I) the MAPK signaling pathway including p38, JNK and ERK, which can induce the Nrf2 signaling pathway, and (II) the classical nuclear factor-κB (NF-κB) signaling pathway.
